DNER: pathway-derived functional interactions
Reactome functional interaction network. Organism: Homo sapiens.

DNER is acted on by [activation] APH1A, APH1B, NCSTN, PSEN1, PSEN2, PSENEN.
DNER is functionally linked, without direction, to [same complex, shared input] DTX1, NOTCH1.